Compound: beta-D-Galf-(1->5)-beta-D-galactofuranoside
KEGG compound C22958

Properties:
  Formula: C12H21O11R

Reactions:
  UDP-alpha-D-galactofuranose + beta-D-Galactofuranoside <=> UDP + beta-D-Galf-(1->5)-beta-D-galactofuranoside (R13372, EC 2.4.1.398)

Comment:
  Generic compound in reaction hierarchy

Cross-references:
  PubChem: 500141089
